Reaction: ATP + BCKDH <-> ADP + BCKDH phosphorylated (SABIO-RK)

Rattus norvegicus: [3-methyl-2-oxobutanoate dehydrogenase (acetyl-transferring)] kinase (EC 2.7.11.4), Bckdha (P11960), Bckdhb (P35738), Bckdk (Q00972). Source: Roles of amino acid residues surrounding phosphorylation site 1 of branched-chain alpha-ketoacid dehydrogenase (BCKDH) in catalysis and phosphorylation site recognition by BCKDH kinase (PMID 8537366).
  - BCKDH + ATP => ADP + BCKDH phosphorylated; inhibited by Thiamine diphosphate; IC50(Thiamine diphosphate) 1e-06 M, concentration(BCKDH) 2e-06 to 6e-05 M, concentration(ATP) 0.0004 M, concentration(Thiamine diphosphate) 0 to 1.6e-05 M
  - ATP + BCKDH => BCKDH phosphorylated + ADP; rate law Michaelis-Menten; recombinant; pH 7.5, 20 °C; Vmax 0.00082 ± 5e-05 mol s^-1 g^-1, concentration(ATP) 0.0004 M, concentration(BCKDH) 2e-06 to 6e-05 M, Km(BCKDH) 5.1e-06 ± 1.2e-06 M
  - BCKDH + ATP => BCKDH phosphorylated + ADP; rate law Michaelis-Menten; recombinant; pH 7.5, 20 °C; Vmax 0.0008567 ± 4.5e-05 mol s^-1 g^-1, Km(BCKDH) 5e-06 ± 1e-06 M, concentration(ATP) 0.0004 M, concentration(BCKDH) 2e-06 to 6e-05 M
  - ATP + BCKDH => BCKDH phosphorylated + ADP; rate law Michaelis-Menten; recombinant; pH 7.5, 20 °C; concentration(ATP) 0.0004 M, concentration(BCKDH) 2e-06 to 6e-05 M, Vmax 0.0008633 ± 4.833e-05 mol s^-1 g^-1, Km(BCKDH) 5.3e-06 ± 1e-06 M
  - ATP + BCKDH => BCKDH phosphorylated + ADP; rate law Michaelis-Menten; recombinant; pH 7.5, 20 °C; concentration(BCKDH) 2e-06 to 6e-05 M, Vmax 0.0008317 ± 5e-05 mol s^-1 g^-1, Km(BCKDH) 5.8e-06 ± 1.3e-06 M, concentration(ATP) 0.0004 M
  - BCKDH + ATP => BCKDH phosphorylated + ADP; rate law Michaelis-Menten; recombinant; pH 7.5, 20 °C; Vmax 0.0008133 ± 4.167e-05 mol s^-1 g^-1, concentration(ATP) 0.0004 M, concentration(BCKDH) 2e-06 to 6e-05 M, Km(BCKDH) 5.1e-06 ± 9e-07 M
  - ATP + BCKDH => BCKDH phosphorylated + ADP; rate law Michaelis-Menten; recombinant; pH 7.5, 20 °C; Vmax 0.0008433 ± 6.333e-05 mol s^-1 g^-1, Km(BCKDH) 6.3e-06 ± 1.6e-06 M, concentration(BCKDH) 2e-06 to 6e-05 M, concentration(ATP) 0.0004 M
  - BCKDH + ATP => ADP + BCKDH phosphorylated; rate law Michaelis-Menten; recombinant; pH 7.5, 20 °C; concentration(ATP) 0.0004 M, Km(BCKDH) 6e-06 ± 9e-07 M, Vmax 0.000815 ± 4e-05 mol s^-1 g^-1, concentration(BCKDH) 2e-06 to 6e-05 M
  - ATP + BCKDH => ADP + BCKDH phosphorylated; rate law Michaelis-Menten; recombinant; pH 7.5, 20 °C; concentration(BCKDH) 2e-06 to 6e-05 M, Vmax 0.00087 ± 6.5e-05 mol s^-1 g^-1, concentration(ATP) 0.0004 M, Km(BCKDH) 6.5e-06 ± 1.7e-06 M
  - ATP + BCKDH => BCKDH phosphorylated + ADP; rate law Michaelis-Menten; recombinant; pH 7.5, 20 °C; Vmax 0.0008433 ± 4.167e-05 mol s^-1 g^-1, concentration(ATP) 0.0004 M, Km(BCKDH) 5e-06 ± 1e-06 M, concentration(BCKDH) 2e-06 to 6e-05 M
Rattus norvegicus: [3-methyl-2-oxobutanoate dehydrogenase (acetyl-transferring)] kinase (EC 2.7.11.4), Bckdk (Q00972), Bckdha (P11960), Bckdhb (P35738). Source: Roles of amino acid residues surrounding phosphorylation site 1 of branched-chain alpha-ketoacid dehydrogenase (BCKDH) in catalysis and phosphorylation site recognition by BCKDH kinase (PMID 8537366).
  - BCKDH + ATP => ADP + BCKDH phosphorylated; inhibited by Thiamine diphosphate; concentration(ATP) 0.0004 M, IC50(Thiamine diphosphate) 1e-06 M, concentration(Thiamine diphosphate) 0 to 1.6e-05 M, concentration(BCKDH) 2e-06 to 6e-05 M
  - ATP + BCKDH => ADP + BCKDH phosphorylated; rate law Michaelis-Menten; recombinant; pH 7.5, 20 °C; Km(BCKDH) 4.6e-06 ± 9e-07 M, concentration(ATP) 0.0004 M, concentration(BCKDH) 2e-06 to 6e-05 M, Vmax 0.00076 ± 3.667e-05 mol s^-1 g^-1